Pathway figure: Exopolysaccharide production in Caulobacter crescentus: A resource allocation trade-off between protection and proliferation
Paper: Exopolysaccharide production in Caulobacter crescentus: A resource allocation trade-off between protection and proliferation. Kathryn L. Herr, et al. PLoS One. 2018;13(1):e0190371. PMC5749776, F1

Caption: (A) Proposed biosynthetic pathways for synthesis of fucose and N-acetylperosamine monomers. Genomic, enzyme, and pathway data [,] support a predicted synthesis pathway for conversion of the GDP-mannose to GDP-fucose and GDP-N-acetylperosamine. Synthesis of both monomers begins with a shared first step in which conversion of GDP-mannose to GDP-4-keto-6-deoxymannose, is catalyzed by Gmd. The GDP-6-keto-6-deoyxmannose intermediate can be converted to GDP-fucose by Fcl or to GDP-N-acetylperosamine by PerA and Per B. Enzyme names are indicated in bold, gene names, and Enzyme Commission (EC) numbers are also indicated. PubChem CID numbers are provided for each predicted precursor/product. (B) The NA1000 genome encodes the enzymes necessary for conversion of GDP-mannose to GDP-fucose or GDP-N-acetylperosamine in operons located at two positions in the genome. The first locus is contained within the mobile genetic element (MGE, orange) and the second on the chromosome (chr, green). The operon structure at each locus is unique, but both operons contain a predicted gmd (gmd2 within the MGE and gmd1 on the chromosome). (C) The gmd2 gene (CCNA_00472) contained within the MGE is co-expressed in an operon with fcl (CCNA_00471) and an O-antigen polymerase (CCNA_00470) [], suggesting it is important for the synthesis of GDP-fucose. (D) The gmd1 (CCNA_01062) encoded on the chromosome is expressed in an operon with perA (CCNA_01064) and perB (CCNA_01063), as well as two predicted glycosyltransferases (CCNA_01065 and CCNA_1066) and the outer membrane transport protein rsaFa [], consistent with its role in synthesizing GDP-N-acetylperosamine.
